Triuret + H2O <=> 1-Carboxybiuret + Ammonia
KEGG reaction R13636

[Equation]
Triuret + H2O <=> 1-Carboxybiuret + Ammonia

[Pathways]
- Atrazine degradation (map00791)
- Metabolic pathways (map01100)
- Microbial metabolism in diverse environments (map01120)

[Enzymes]
- (EC 3.5.2.-)

[Orthologs]
- triuret hydrolase (trtA, K28691)
